FUCA1 (Homo sapiens): relations recorded in HumanCyc
Pathway Commons derived these pairs by rule from the database's reactions. Any PMIDs belong to those reactions, and may not test the pair.

FUCA1 catalyses a step that precedes the step catalysed by FCSK; SULT1C3; SULT1E1.
FUCA1 controls consumption of alpha-L-fucoside.
FUCA1 controls production of L-fucopyranose [PMID 10094192, 17175120]; alcohol.